# HLA recognition
Organism: Homo sapiens
Source: ICELLNET complex, family

Members (36):
1. CD160, CD1D, CEACAM5, HCST, HLA-A, HLA-B, HLA-C, HLA-E, HLA-F, HLA-G, KIR2DL5A, KIR2DL5B, KIR2DS1, KIR2DS2, KIR2DS4, KIR3DL1, KIR3DL2, KIR3DS1, KLRC1, KLRC2, KLRD1, KLRK1, LAIR1, LILRB1, LILRB2, LILRB4, MICA, MICB, PVR, RAET1E, SEMA4A, TAFA2, ULBP1, ULBP2, ULBP3, VSIR